Molecular network and proposed mechanism of activity.Notes: (A) The predicted mechanism for the reversal of cell survival, angiogenesis, and inhibition of apoptosis
Securidaca–saponins are natural inhibitors of AKT, MCL-1, and BCL2L1 in cervical cancer cells. Titus Chukwuemeka Obasi, et al. Cancer Manag Res. 2018;10:5709-5724. PMC6245348, F6

Schematic diagram of molecular network and proposed mechanism of activity.Notes: (A) The predicted mechanism for the reversal of cell survival, angiogenesis, and inhibition of apoptosis. (B) Proposed molecular network of interaction as response to treatment. Data supported the activity of 4A3- and 4A4-induced apoptosis, resulting from the inhibition of AKT and antiapoptotic proteins (Mcl-1 and Bcl-2) as well as the VEGFA known for angiogenesis. This implies a possible role by PTEN tumor suppressor against PI3K-AKT pathway. In cervical cancer, PTEN is negatively regulated by miR-21 the expression of which is dependent on HPV E6 oncoprotein for the activation of cell survival, tumorigenesis, angiogenesis, and diminished apoptosis. The data in green and gray shadings indicate the level of expression of genes due to treatment. Data determined by RT-qPCR.Abbreviations: HPV, human papillomavirus; PI-3K, phosphatidylinositol-3-OH kinase; PTEN, phosphatase and tensin homolog; RT-qPCR, reverse transcriptase quantitative PCR.

Possible Homo sapiens genes, matched automatically to the figure's text: EGFR, PTEN, MTOR, VEGFA, BAD, CASP8, CDH1, BAX
